Curated chemical-gene interactions, Comparative Toxicogenomics Database
Organism: Gallus gallus

Interactions in context:
- the compound affects the reaction [6-hydroxy-5-((p- sulfophenyl)azo)-2-naphthalenesulfonic acid disodium salt affects the folding of and affects the polymerization of LYZ protein] (PMID 36058397)

Effects on cell and tissue processes:
- the compound affects the reaction [6-hydroxy-5-((p- sulfophenyl)azo)-2-naphthalenesulfonic acid disodium salt results in increased amyloid fibril formation] (PMID 36058397)

Compound: Sodium Chloride (MeSH D012965)
